# Fatty Acid Biosynthesis (SMP0000456, PW000167)

Organism: Homo sapiens
Category: Metabolite Pathway / Metabolic

## Description
The biosynthesis of fatty acids primarily occurs in liver and lactating mammary glands. The entire synthesis process which produces palmitic acid occurs on a multifunctional dimeric protein Fatty Acid Synthase (FA) in the cytosol. The production of palmitic acid can be summarized as the successive addition of two carbons to an initial acetyl moiety primer. After 7 cycles palimitic acid is released. The synthesis starts with the sequential transfer of a primer substrate, acetyl-CoA, to the nucleophilic serine residue of the acyltransferase domain of FA. The acetyl moiety is then transferred to the Acyl Carrier Protein (ACP) domain of FA, then finally to the active site of the beta-ketoacyl synthase domain. A chain extender substrate, molonyl-CoA, is transferred to the nucleophilic serine residue of the acyltransferase domain and subsequently to the ACP domain. The acetyl moiety is extend by a condensation reaction, catalysed by the beta-ketoacyl synthase domain, that produces a new Carbon-Carbon bound, this reaction is coupled to a decarboxylation resulting in the production of carbon dioxide. Subsequently beta-ketoacyl condensation product is reduced to a saturated acyl moiety through the step wise action on the beta-ketoacyl reductase, beta-hydroxyacyl dehydrase and enoyl reductase domains respectively. This saturated acyl moiety is then transfer back to the active site of the beta-ketoacyl synthase domain, another molonyl-CoA is loaded and the process repeats. The addition of molonyl moieties occurs 7 times after which the final product is released by that action of thioesterase domain. The final product is 16 carbon long palmitic acid.

## Proteins
Fatty acid synthase (FASN, P49327); Acetyl-CoA carboxylase 1 (ACACA, Q13085)

## Metabolites
(R)-3-Hydroxy-hexadecanoic acid; (R)-3-Hydroxy-tetradecanoic acid; (R)-3-Hydroxydecanoic acid; (R)-3-Hydroxydodecanoic acid; (R)-3-Hydroxyhexanoic acid; (R)-3-Hydroxyoctanoic acid; 3-Hydroxybutyric acid; 3-Oxodecanoic acid; 3-Oxododecanoic acid; 3-Oxohexadecanoic acid; 3-Oxohexanoic acid; 3-Oxooctanoic acid; 3-Oxotetradecanoic acid; Acetic acid; Acetoacetic acid; Acetyl-CoA; But-2-enoic acid; Butyric acid; Capric acid; Caproic acid; Caprylic acid; Coenzyme A; Dodecanoic acid; Malonic acid; Malonyl-CoA; Myristic acid; Palmitic acid; Trans-Hexa-dec-2-enoic acid; trans-2-Octenoic acid; trans-Dec-2-enoic acid; trans-Dodec-2-enoic acid; trans-Hex-2-enoic acid; trans-Tetra-dec-2-enoic acid

## Steps
1. Acetyl-CoA => Malonyl-CoA; catalyst: Acetyl-CoA carboxylase 1 (ACACA); in Cytosol
2. Malonyl-CoA => Coenzyme A + Malonic acid; catalyst: Fatty acid synthase (FASN); in Cytosol
3. Acetyl-CoA => Acetic acid + Coenzyme A; catalyst: Fatty acid synthase (FASN); in Cytosol
4. Acetic acid + Malonic acid => Acetoacetic acid; catalyst: Fatty acid synthase (FASN); in Cytosol
5. Acetoacetic acid => 3-Hydroxybutyric acid; catalyst: Fatty acid synthase (FASN); in Cytosol
6. 3-Hydroxybutyric acid => But-2-enoic acid; catalyst: Fatty acid synthase (FASN); in Cytosol
7. But-2-enoic acid => Butyric acid; catalyst: Fatty acid synthase (FASN); in Cytosol
8. Butyric acid + Malonic acid => 3-Oxohexanoic acid; catalyst: Fatty acid synthase (FASN); in Cytosol
9. 3-Oxohexanoic acid => (R)-3-Hydroxyhexanoic acid; catalyst: Fatty acid synthase (FASN); in Cytosol
10. (R)-3-Hydroxyhexanoic acid => trans-Hex-2-enoic acid; catalyst: Fatty acid synthase (FASN); in Cytosol
11. trans-Hex-2-enoic acid => Caproic acid; catalyst: Fatty acid synthase (FASN); in Cytosol
12. Malonic acid + Caproic acid => 3-Oxooctanoic acid; catalyst: Fatty acid synthase (FASN); in Cytosol
13. 3-Oxooctanoic acid => (R)-3-Hydroxyoctanoic acid; catalyst: Fatty acid synthase (FASN); in Cytosol
14. (R)-3-Hydroxyoctanoic acid => trans-2-Octenoic acid; catalyst: Fatty acid synthase (FASN); in Cytosol
15. trans-2-Octenoic acid => Caprylic acid; catalyst: Fatty acid synthase (FASN); in Cytosol
16. Malonic acid + Caprylic acid => 3-Oxodecanoic acid; catalyst: Fatty acid synthase (FASN); in Cytosol
17. 3-Oxodecanoic acid => (R)-3-Hydroxydecanoic acid; catalyst: Fatty acid synthase (FASN); in Cytosol
18. (R)-3-Hydroxydecanoic acid => trans-Dec-2-enoic acid; catalyst: Fatty acid synthase (FASN); in Cytosol
19. trans-Dec-2-enoic acid => Capric acid; catalyst: Fatty acid synthase (FASN); in Cytosol
20. Malonic acid + Capric acid => 3-Oxododecanoic acid; catalyst: Fatty acid synthase (FASN); in Cytosol
21. 3-Oxododecanoic acid => (R)-3-Hydroxydodecanoic acid; catalyst: Fatty acid synthase (FASN); in Cytosol
22. (R)-3-Hydroxydodecanoic acid => trans-Dodec-2-enoic acid; catalyst: Fatty acid synthase (FASN); in Cytosol
23. trans-Dodec-2-enoic acid => Dodecanoic acid; catalyst: Fatty acid synthase (FASN); in Cytosol
24. Malonic acid + Dodecanoic acid => 3-Oxotetradecanoic acid; catalyst: Fatty acid synthase (FASN); in Cytosol
25. 3-Oxotetradecanoic acid => (R)-3-Hydroxy-tetradecanoic acid; catalyst: Fatty acid synthase (FASN); in Cytosol
26. (R)-3-Hydroxy-tetradecanoic acid => trans-Tetra-dec-2-enoic acid; catalyst: Fatty acid synthase (FASN); in Cytosol
27. trans-Tetra-dec-2-enoic acid => Myristic acid; catalyst: Fatty acid synthase (FASN); in Cytosol
28. Malonic acid + Myristic acid => 3-Oxohexadecanoic acid; catalyst: Fatty acid synthase (FASN); in Cytosol
29. 3-Oxohexadecanoic acid => (R)-3-Hydroxy-hexadecanoic acid; catalyst: Fatty acid synthase (FASN); in Cytosol
30. (R)-3-Hydroxy-hexadecanoic acid => Trans-Hexa-dec-2-enoic acid; catalyst: Fatty acid synthase (FASN); in Cytosol
31. Trans-Hexa-dec-2-enoic acid => Palmitic acid; catalyst: Fatty acid synthase (FASN); in Cytosol

## Linked pathways
Fatty Acid Metabolism (SMP0000051) via Palmitic acid; Citric Acid Cycle (SMP0000057) via Acetyl-CoA

## References
PMID 12689621, PMID 7732023, PMID 12810950, PMID 15333468, PMID 7567999, PMID 16625196, PMID 15489334